Isopentadecanoyllysylphophatidylglycerol (cpd15788) in ModelSEED biochemistry

formula C42H84N2O11P, charge 1, mass 823.0

Formed in:
- ATP + L-Lysine + Diisopentadecanoylphosphatidylglycerol <=> PPi + AMP + Isopentadecanoyllysylphophatidylglycerol (rxn10331)
Consumed in:
- 0.01816 phosphatidylethanolamine ditetradecanoyl + 0.07327 phosphatidylethanolamine dihexadecanoyl + 0.02483 phosphatidylethanolamine dioctadecanoyl + 0.005699 Phosphatidylglycerol ditetradecanoyl + 0.02308 Phosphatidylglycerol dihexadecanoyl + 0.007846 Phosphatidylglycerol dioctadecanoyl + 0.05369 Diisoheptadecanoylphosphatidylethanolamine + 0.1262 Dianteisoheptadecanoylphosphatidylethanolamine + 0.008684 Diisotetradecanoylphosphatidylethanolamine + 0.1459 Diisopentadecanoylphosphatidylethanolamine + 0.2473 Dianteisopentadecanoylphosphatidylethanolamine + 0.0341 Diisohexadecanoylphosphatidylethanolamine + 0.008709 Triglucosyl-1,2 dipalmitoylglycerol + 0.002095 Triglucosyl-1,2 dimyristoylglycerol + 0.003029 Triglucosyl-1,2 distearoylglycerol + 0.006468 Triglucosyl-1,2 diisoheptadecanoylglycerol + 0.0152 Triglucosyl-1,2 dianteisoheptadecanoylglycerol + 0.001002 Triglucosyl-1,2 diisotetradecanoylglycerol + 0.0171 Triglucosyl-1,2 diisopentadecanoylglycerol + 0.02897 Triglucosyl-1,2 dianteisopentadecanoylglycerol + 0.004053 Triglucosyl-1,2 diisohexadecanoylglycerol + 0.01694 Diisoheptadecanoylphosphatidylglycerol + 0.03982 Dianteisoheptadecanoylphosphatidylglycerol + 0.002726 Diisotetradecanoylphosphatidylglycerol + 0.04589 Diisopentadecanoylphosphatidylglycerol + 0.07776 Dianteisopentadecanoylphosphatidylglycerol + 0.01074 Diisohexadecanoylphosphatidylglycerol + 0.01447 Diglucosyl-1,2 dipalmitoylglycerol + 0.003517 Diglucosyl-1,2 dimyristoylglycerol + 0.004989 Diglucosyl-1,2 distearoylglycerol + 0.0107 Diglucosyl-1,2 diisoheptadecanoylglycerol + 0.02515 Diglucosyl-1,2 dianteisoheptadecanoylglycerol + 0.001682 Diglucosyl-1,2 diisotetradecanoylglycerol + 0.02855 Diglucosyl-1,2 diisopentadecanoylglycerol + 0.04838 Diglucosyl-1,2 dianteisopentadecanoylglycerol + 0.006735 Diglucosyl-1,2 diisohexadecanoylglycerol + 0.01119 Monoglucosyl-1,2 dipalmitoylglycerol + 0.00276 Monoglucosyl-1,2 dimyristoylglycerol + 0.003807 Monoglucosyl-1,2 distearoylglycerol + 0.008216 Monoglucosyl-1,2 diisoheptadecanoylglycerol + 0.01931 Monoglucosyl-1,2 dianteisoheptadecanoylglycerol + 0.00132 Monoglucosyl-1,2 diisotetradecanoylglycerol + 0.02224 Monoglucosyl-1,2 diisopentadecanoylglycerol + 0.03768 Monoglucosyl-1,2 dianteisopentadecanoylglycerol + 0.005208 Monoglucosyl-1,2 diisohexadecanoylglycerol + 0.002845 Palmitoyllysylphophatidylglycerol + 0.0006934 Myristoyllysylphophatidylglycerol + 0.0009777 Stearoyllysylphophatidylglycerol + 0.0021 Isoheptadecanoyllysylphophatidylglycerol + 0.004935 Anteisoheptadecanoyllysylphophatidylglycerol + 0.0003316 Isotetradecanoyllysylphophatidylglycerol + 0.005621 Isopentadecanoyllysylphophatidylglycerol + 0.009523 Anteisopentadecanoyllysylphophatidylglycerol + 0.001324 Isohexadecanoyllysylphophatidylglycerol + 0.0005977 Palmitoylcardiolipin (B. subtilis) + 0.0001484 Myristoylcardiolipin (B. subtilis) + 0.0002022 Stearoylcardiolipin (B. subtilis) + 0.0004375 Isoheptadecanoylcardiolipin (B. subtilis) + 0.001028 Anteisoheptadecanoylcardiolipin (B. subtilis) + 0.001192 Isopentadecanoylcardiolipin (B. subtilis) + 0.002019 Anteisopentadecanoylcardiolipin (B. subtilis) + 0.0002781 Isohexadecanoylcardiolipin (B. subtilis) <=> Lipid composition of B. subtilis (rxn10201)
- 0.0115188 Phosphatidylglycerol ditetradecanoyl + 0.0466491 Phosphatidylglycerol dihexadecanoyl + 0.0158583 Phosphatidylglycerol dioctadecanoyl + 0.0176025 Triglucosyl-1,2 dipalmitoylglycerol + 0.00423439 Triglucosyl-1,2 dimyristoylglycerol + 0.00612218 Triglucosyl-1,2 distearoylglycerol + 0.0130731 Triglucosyl-1,2 diisoheptadecanoylglycerol + 0.0307221 Triglucosyl-1,2 dianteisoheptadecanoylglycerol + 0.00202523 Triglucosyl-1,2 diisotetradecanoylglycerol + 0.0345623 Triglucosyl-1,2 diisopentadecanoylglycerol + 0.0585539 Triglucosyl-1,2 dianteisopentadecanoylglycerol + 0.00819188 Triglucosyl-1,2 diisohexadecanoylglycerol + 0.0342389 Diisoheptadecanoylphosphatidylglycerol + 0.0804838 Dianteisoheptadecanoylphosphatidylglycerol + 0.00550976 Diisotetradecanoylphosphatidylglycerol + 0.0927524 Diisopentadecanoylphosphatidylglycerol + 0.157168 Dianteisopentadecanoylphosphatidylglycerol + 0.0217076 Diisohexadecanoylphosphatidylglycerol + 0.0292466 Diglucosyl-1,2 dipalmitoylglycerol + 0.00710852 Diglucosyl-1,2 dimyristoylglycerol + 0.0100837 Diglucosyl-1,2 distearoylglycerol + 0.0216267 Diglucosyl-1,2 diisoheptadecanoylglycerol + 0.0508329 Diglucosyl-1,2 dianteisoheptadecanoylglycerol + 0.00339964 Diglucosyl-1,2 diisotetradecanoylglycerol + 0.057705 Diglucosyl-1,2 diisopentadecanoylglycerol + 0.0977851 Diglucosyl-1,2 dianteisopentadecanoylglycerol + 0.0136127 Diglucosyl-1,2 diisohexadecanoylglycerol + 0.0226171 Monoglucosyl-1,2 dipalmitoylglycerol + 0.00557848 Monoglucosyl-1,2 dimyristoylglycerol + 0.00769467 Monoglucosyl-1,2 distearoylglycerol + 0.0166061 Monoglucosyl-1,2 diisoheptadecanoylglycerol + 0.0390292 Monoglucosyl-1,2 dianteisoheptadecanoylglycerol + 0.00266797 Monoglucosyl-1,2 diisotetradecanoylglycerol + 0.0449513 Monoglucosyl-1,2 diisopentadecanoylglycerol + 0.0761584 Monoglucosyl-1,2 dianteisopentadecanoylglycerol + 0.0105264 Monoglucosyl-1,2 diisohexadecanoylglycerol + 0.00575028 Palmitoyllysylphophatidylglycerol + 0.00140149 Myristoyllysylphophatidylglycerol + 0.00197612 Stearoyllysylphophatidylglycerol + 0.0042445 Isoheptadecanoyllysylphophatidylglycerol + 0.00997457 Anteisoheptadecanoyllysylphophatidylglycerol + 0.000670226 Isotetradecanoyllysylphophatidylglycerol + 0.0113611 Isopentadecanoyllysylphophatidylglycerol + 0.0192478 Anteisopentadecanoyllysylphophatidylglycerol + 0.00267606 Isohexadecanoyllysylphophatidylglycerol + 0.00120806 Palmitoylcardiolipin (B. subtilis) + 0.000299945 Myristoylcardiolipin (B. subtilis) + 0.000408685 Stearoylcardiolipin (B. subtilis) + 0.00088427 Isoheptadecanoylcardiolipin (B. subtilis) + 0.00207778 Anteisoheptadecanoylcardiolipin (B. subtilis) + 0.00240926 Isopentadecanoylcardiolipin (B. subtilis) + 0.00408078 Anteisopentadecanoylcardiolipin (B. subtilis) + 0.000562093 Isohexadecanoylcardiolipin (B. subtilis) <=> Lipid composition of B. subtilis (rxn13568)